# Serine/threonine-protein kinase receptor R3 (gene ACVRL1, UniProt P37023, HMDBP01222, locus 12q11-q14); also called ALK-1, Activin receptor-like kinase 1, SKR3, TGF-B superfamily receptor type I, TSR-I

Organism: Homo sapiens
EC: 2.7.11.30
Location: Membrane; Single-pass type I membrane protein
General function: Involved in receptor signaling protein serine/threonine kinase activity
Specific function: On ligand binding, forms a receptor complex consisting of two type II and two type I transmembrane serine/threonine kinases. Type II receptors phosphorylate and activate type I receptors which autophosphorylate, then bind and activate SMAD transcriptional regulators. Receptor for TGF-beta. May bind activin as well
Domains: Pkinase (PF00069), TGF_beta_GS (PF08515)

## Associated metabolites
Magnesium; Manganese; Adenosine triphosphate; ADP; TGF-beta

## Gene Ontology
Component: membrane; cell part
Function: protein kinase activity; protein serine/threonine kinase activity; receptor signaling protein serine/threonine kinase activity; transmembrane receptor protein serine/threonine kinase activity; transferase activity, transferring phosphorus-containing groups; adenyl nucleotide binding; adenyl ribonucleotide binding; atp binding; purine nucleoside binding; nucleoside binding; kinase activity; catalytic activity; transferase activity; binding
Process: protein amino acid phosphorylation; metabolic process; enzyme linked receptor protein signaling pathway; transmembrane receptor protein serine/threonine kinase signaling pathway; signaling; phosphate metabolic process; cellular metabolic process; signaling pathway; cell surface receptor linked signaling pathway; phosphorylation; phosphorus metabolic process

## References
PMID 15489334, PMID 16541075, PMID 8397373, PMID 8242742, PMID 9245985, PMID 8640225, PMID 10694922, PMID 10767348, PMID 11170071, PMID 11484689, PMID 14684682, PMID 15024723, PMID 15712270